# transcription factor SOX17 (SOX group F)
KEGG ortholog K04495
Symbol: SOX17

Pathways:
* Wnt signaling pathway (map04310)

Diseases:
* Vesicoureteral reflux (H01037)
* Primary pulmonary hypertension (H01619)
* Pulmonary arterial hypertension (H01621)

Functional classification:
* KEGG Orthology (KO) > Brite Hierarchies > Protein families: genetic information processing > Transcription factors
* Transcription factors > Eukaryotic type > beta-Scaffold factors with minor groove contacts > HMG SOX

Genes in model organisms:
* Homo sapiens (human): SOX17
* Mus musculus (house mouse): Sox17
* Rattus norvegicus (rat): Sox17
* Danio rerio (zebrafish): sox17

References:
* Bowles J et al. Phylogeny of the SOX family of developmental transcription factors based on sequence and structural indicators. Dev Biol 227:239-55 (2000) doi:10.1006/dbio.2000.9883
* Liu X et al. Sox17 modulates Wnt3A/beta-catenin-mediated transcriptional activation of the Lef-1 promoter. Am J Physiol Lung Cell Mol Physiol 299:L694-710 (2010) doi:10.1152/ajplung.00140.2010
